Kinase or kinase group: CK2 group
Species: Human papillomavirus type 16
Database: Phospho.ELM

Substrates and sites (1):
- P03129: S31 DLYCYEQLNDSSEEEDEIDGP; S32 LYCYEQLNDSSEEEDEIDGPA; PMID 1956339
